EC 3.2.1.22: alpha-galactosidase (BRENDA) (part 2 of 19)
Reaction: Hydrolysis of terminal, non-reducing alpha-D-galactose residues in alpha-D-galactosides, including galactose oligosaccharides, galactomannans and galactolipids

Protein (continued):
- 18S rRNA sequence; ACCC 30795; Rhizopus sp., Rhizopus sp. F78 [Cao 2007]
- 2 forms, non-interconvertible: form A-1, form A-2; Homo sapiens [Mapes 1973a]
- 5068; Thermotoga neapolitana, Thermotoga neapolitana 5068 [Duffaud 1997, McCutchen 1996]
- 9917S2; Streptomyces olivaceus 9917S2 [Oishi 1975]
- 9929S1, 0177SA12, 096S14, 098SA1, 053A1; 9917S2; Streptomyces olivaceus [Oishi 1975]
- DSMZ3109; Thermotoga maritima, Thermotoga maritima DSM 3109 [Miller 2001]
- DSMZ5068; Thermotoga neapolitana, Thermotoga neapolitana DSM Z5068 [Miller 2001]
- IMI 158749; Thermomyces lanuginosus, Thermomyces lanuginosus IMI 158749 [Puchart 2000]
- L. cv. Giant Gray Stripe; Helianthus annuus [Kim 2003]
- NRRL 3135; Aspergillus ficuum, Aspergillus ficuum NRRL 3135 [Zapater 1990]
- NUB3621; Geobacillus stearothermophilus, Geobacillus stearothermophilus NUB3621 [Fridjonsson 1999]
- RUT C-30; Trichoderma reesei, Trichoderma reesei RUT C-30 [Zeilinger 1993, Golubev 1993]
- UST050418-052; Thalassococcus halodurans, Thalassococcus halodurans UST050418-052 [Lee 2007]
- a cold-tolerant cultivar, Guonong No. 25, and a cold sensitive cultivar, Guonong No. 41; Cucumis sativus [Meng 2008]
- alpha-galactosidase AgaA; alpha-galactosidase AgaB; Geobacillus stearothermophilus [Foucault 2006]
- biovar Microtus str. 91001; Yersinia pestis [Cao 2008]
- chestnut; Castanea sativa [Dey 1981a]
- cowpea; Vigna unguiculata [Alani 1989]
- cultivar Monarca; Glycine max [Falkoski 2006]
- desert and oasis flies studied, male and female, Neot Hakikar (oasis), Jordan Valley spring (wet), Kfar Adumim starved (arid), Jordan Valley autumn (arid); Phlebotomus papatasi [Jacobson 2007]
- existence of at two isoforms, encoded by at least two genes; Coffea arabica [Marraccini 2005]
- green coffee beans; Coffea sp. [Dey 1972, Beutler 1989, Harpaz 1974, Courtois 1966, Zhu 1996, Haibach 1991]
- growth on guar gum as sole carbon source; Aspergillus terreus [Shankar 2009]
- high alpha-galactosidase activity during the stationary phase in a medium where raffinose is the only carbon sourc; Leuconostoc mesenteroides, Leuconostoc mesenteroides JK55 [Yoon 2008]
- high alpha-galactosidase activity during the stationary phase in a medium where raffinose is the only carbon source; Latilactobacillus curvatus, Latilactobacillus curvatus R08 [Yoon 2008]
- male patients with Fabry disease; Homo sapiens [West 2009]
- multiple forms: A, B; Homo sapiens [Mapes 1973b]
- mung bean; Vigna radiata [Dey 1984]
- patients with Fabry disease; Homo sapiens [Olivova 2009, Shin 2008]
- patients with sporadic Parkinson's disease; Homo sapiens [Wu 2008]
- soybean; Glycine max [Del Campillo 1982, Davis 1996]
- strains LAFTI L10 and La4962; Lactobacillus acidophilus [Donkor 2007]
- strains LAFTI L26 and Lc279; Lacticaseibacillus casei [Donkor 2007]
- subspecies Lactobacillus delbrueckii bulgaricus, strain Lb1466; Lactobacillus delbrueckii [Donkor 2007]
- sugar cane; Saccharum officinarum [Chinen 1981]
- type Runner and type Spanish; Arachis hypogaea [Bryant 2001]
- watermelon; Citrullus lanatus [Itoh 1986]
- yeast; Saccharomyces sp. [Dey 1972]
- aga2 (Q2XQ11); Bifidobacterium breve, Bifidobacterium breve 203 [Zhao 2008]
- agaA (M4GRS1); Sphingomonas sp., Sphingomonas sp. JB13 [Zhou 2012]
- agaA (Q9ALJ4); Geobacillus stearothermophilus [Merceron 2012]
- agal (Q9HG00); Phanerodontia chrysosporium [Brumer III 1999b]
- agl1 (Q92456); Trichoderma reesei [Golubev 2004]
- aglA (Q9WXC1); Thermus sp. T2 [Ishiguro 2001]
- alpha-galactosidase (Q02402) (synonym Mortierella vinacea); Umbelopsis vinacea [Fujimoto 2009]
- BT_1871 (Q8A6L0) (strain ATCC 29148); Bacteroides thetaiotaomicron [Okuyama 2009]
- C6FJG8; Fusarium sp., Fusarium sp. F75 [Cao 2009a]
- C7SEV1; Rhizopus sp. ACCC 30795 [Cao 2009b]
- gal1 (Q5DUH7) (var. Robusta); Coffea canephora [Marraccini 2005]
- galA (G4FEF4); Thermotoga maritima, Thermotoga maritima DSM 3109 [Bobrov 2013, Cobucci-Ponzano 2011]
- galA (O33835); Thermotoga maritima, Thermotoga maritima MSB8 / DSM 3109 / ATCC 43589 [Comfort 2007, Young 2008]
- galS (Q97U94); Saccharolobus solfataricus, Saccharolobus solfataricus P2 [Brouns 2006]
- GCM10009533_22650 (Q9Z4N5) (GCM10009533_22650 (Q9Z4N5): alpha-galactosidase precursor); Saccharopolyspora erythraea [Post 2005]
- GLA (P06280); Homo sapiens [Matsuzawa 2005, Sugawara 2009, Guce 2010, Lukas 2013, Daitx 2015, Citro 2016, Riera 2015]
- H8Y263; Rhizomucor miehei, Rhizomucor miehei CAU432 [Katrolia 2012]
- LeaGal (Q9SP05) (Mill.); Solanum lycopersicum, Solanum lycopersicum Mill. [Feurtado 2001]
- MEL1 (P04824); Saccharomyces cerevisiae, Saccharomyces cerevisiae BJ3505 [Fernandez-Leiro 2010a, Fernandez-Leiro 2010b, Alvarez-Cao 2019]
- melA (Q1KTD9); Bifidobacterium bifidum [Goulas 2009]
- melA (Q6IYF5); Limosilactobacillus fermentum, Limosilactobacillus fermentum CRL722 [Carrera-Silva 2006]
- melA (Q7WWP9); Lactobacillus acidophilus [Fredslund 2011]
- melA (Q9KAQ9); Halalkalibacterium halodurans [Anggraeni 2008]
- melA (Q9L905); Lactiplantibacillus plantarum [Silvestroni 2002]
- Os07g0679300 (Q7XIV4), Os10g0493600 (Q9FXT4) (Os07g0679300 (Q7XIV4): variant Nipponbare; Os10g0493600 (Q9FXT4): alpha-Gal II; variant Nipponbare); Oryza sativa [Li 2007]
- Os10g0493600 (Q9FXT4) (L. var. Nipponbare); Oryza sativa [Kim 2002]
- Q19AX0; Pseudoalteromonas sp., Pseudoalteromonas sp. KMM701 [Bakunina 2014]
- Q19AX0 (VKM B-2135 D); Pseudoalteromonas sp. [Balabanova 2010]
- THITE_2124844 (G2RGW4); Thermothielavioides terrestris, Thermothielavioides terrestris NRRL 8126 [Saad 2012]

Reaction and mechanism:
- raffinose + H2O = sucrose + alpha-D-galactopyranose (the recombinant enzyme catalyzes the hydrolysis of phenyl R-galactosides via a redox elimination-addition mechanism involving oxidation of the hydroxyl group at C-3 and elimination of phenol across the C-1-C-2 bond to give an enzyme-bound glycal intermediate); Citrobacter freundii [Chakladar 2011]

Natural substrates and products:
- Fabry disease is a X-linked inborn error of glycolipid metabolism caused by deficiency of the lysosomal enzyme alpha-galactosidase A; Homo sapiens [Chen 2000a]
- Fabry disease is a X-linked inborn error of glycolipid metabolism caused by deficiency of the lysosomal enzyme alpha-galactosidase A. This enzyme is responsible for the hydrolysis of terminal alpha-galactosidase linkages in various glycolipids; Homo sapiens [Chen 2000b]
- Fabry disease is an X-linked genetic disorder resulting from a deficiency of alpha-galactosidase activity; Homo sapiens [Matsuzawa 2005]
- alpha-galactosidase 2 has the ability to markedly catalyze increased pectin solubility and depolymerization while the polymers are still structurally attached to the cell walls mimicking, in part, the changes that occur during ripening. The enzyme might contribute to papaya fruit softening during ripening; Carica papaya [Soh 2006]
- one of the principal enzymes involved in the modification or degradation of plant cell wall galactomannans; Coffea arabica, Coffea canephora [Marraccini 2005]
- raffinose induces about twice the activity than melibiose; Bifidobacterium breve, Bifidobacterium breve 203 [Xiao 2000]
- transcription is induced by melibiose but is not totally repressed by glucose; Lactiplantibacillus plantarum [Silvestroni 2002]
- when treated with the Bacillus megaterium VHM1 enzyme, the flatulence-causing sugars in soymilk are completely hydrolyzed within 1.5 h; Priestia megaterium [Patil 2010]
- D-galactosyl-D-galactosyl-D-glucosyl-N-acylsphingosine + H2O -> lactosyl-N-acylsphingosine + D-galactose; Homo sapiens, Rattus norvegicus [Kusiak 1978a, Barranger 1978, Brady 1967, Mapes 1973a, Mae Wan Ho 1973, Mapes 1973b, Mapes 1972, Rietra 1972]
- globotriaosylceramide + H2O -> ?; Homo sapiens [Kase 2000]
- globotriaosylceramide + H2O -> D-Galalpha(1,4)D-Glu-ceramide + D-galactose (i.e. D-Galalpha(1,4)D-Galalpha(1,4)D-Glu-ceramide); Homo sapiens [Ishii 2004]
- guar gum + H2O -> ?; Priestia megaterium [Patil 2010]
- locust bean gum + H2O -> ?; Priestia megaterium [Patil 2010]
- melibiose + H2O -> alpha-D-galactose + alpha-D-glucose; Priestia megaterium [Patil 2010]
- melibiose + H2O -> alpha-D-galactose + D-glucose (42.1% of the activity with p-nitrophenyl alpha-D-galactopyranoside); Ganoderma lucidum [Sripuan 2003]
- melibiose + H2O -> D-galactose + D-glucose; Homo sapiens, Pseudoalteromonas sp., Sphingomonas sp., Sphingomonas sp. JB13 [Guce 2010, Balabanova 2010, Zhou 2012]
- melibiose + H2O -> D-glucose + D-galactose; Streptomyces coelicolor, Saccharomyces cerevisiae, Saccharomyces cerevisiae BJ3505 [Solaiman 2018, Alvarez-Cao 2019]
- o-nitrophenyl alpha-D-galactopyranoside + H2O -> o-nitrophenol + D-galactose (27.6% of the activity with p-nitrophenyl alpha-D-galactopyranoside); Ganoderma lucidum [Sripuan 2003]
- p-nitrophenyl alpha-D-galactopyranoside + D-glucose -> ? (transglycosylation); Ganoderma lucidum [Sripuan 2003]
- p-nitrophenyl alpha-D-galactopyranoside + H2O -> p-nitrophenol + alpha-D-galactose; Ganoderma lucidum [Sripuan 2003]
- raffinose + H2O -> D-fructose + ?; Penicillium chrysogenum sp. 23 [Yakimova 2017]
- raffinose + H2O -> sucrose + alpha-D-galactose; Priestia megaterium [Patil 2010]
- raffinose + H2O -> sucrose + alpha-D-galactose (52.4% of the activity with p-nitrophenyl alpha-D-galactopyranoside); Ganoderma lucidum [Sripuan 2003]
- raffinose + H2O -> sucrose + D-galactose; Acinetobacter sp., Saccharomyces cerevisiae, Saccharomyces cerevisiae BJ3505 [E 2015, Alvarez-Cao 2019]
- raffinose + H2O -> sucrose + D-galactose (best substrate); Streptomyces coelicolor [Solaiman 2018]
- stachyose + 2 H2O -> 2 alpha-D-galactose + sucrose; Priestia megaterium [Patil 2010]
- stachyose + 2 H2O -> 2 alpha-D-galactose + sucrose (69.7% of the activity with p-nitrophenyl alpha-D-galactopyranoside); Ganoderma lucidum [Sripuan 2003]
- stachyose + H2O -> 2 D-galactose + sucrose; Streptomyces coelicolor, Saccharomyces cerevisiae, Saccharomyces cerevisiae BJ3505 [Solaiman 2018, Alvarez-Cao 2019]
- sucrose + H2O -> alpha-D-glucose + D-fructose; Phlebotomus papatasi [Jacobson 2007]
- trihexosylceramide + H2O -> ?; Homo sapiens [Coppola 1994]

References:
[Kusiak 1978a] Kusiak, J.W.; Quirk, J.M.; Brady, R.O. Ceramide trihexosidase from human placenta (1978), Methods Enzymol., 50, 533-537.
[Barranger 1978] Barranger, J.A.; Pentchev, P.G.; Furbish, F.S. Studies of lysosomal function: I. Metabolism of some complex lipids by isolated hepatocytes and Kupffer cells (1978), Biochem. Biophys. Res. Commun., 83, 1055-1060.
[Brady 1967] Brady, R.O.; Gal, A.E.; Bradley, R.M.; Martensson, E. The metabolism of ceramide trihexosides. I. Purification and properties of an enzyme that cleaves the terminal galactose molecule of galactosylgalactosylglucosylceramide (1967), J. Biol. Chem., 242, 1021-1026.
[Mapes 1973a] Mapes, C.A.; Suelter, C.H.; Sweeley, C.C. Isolation and characterization of ceramide trihexosidases (form A) from human plasma (1973), J. Biol. Chem., 248, 2471-2479.
[Mae Wan Ho 1973] Mae Wan Ho Hydrolysis of ceramide trihexoside by a specific alpha-galactosidase from human liver (1973), Biochem. J., 133, 1-10.
[Mapes 1973b] Mapes, C.A.; Sweeley, C.C. Interconversion of the A and B forms of ceramide trihexosidase from human plasma (1973), Arch. Biochem. Biophys., 158, 297-304.
[Mapes 1972] Mapes, C.A.; Sweeley, C.C. Substrate specificity of ceramide trihexosidase (1972), FEBS Lett., 25, 279-281.
[Rietra 1972] Rietra, P.J.G.M.; Tager, J.M.; Borst, P. Detection and properties of an acid alpha-galactosidase (ceramidetrihexosidase) in normal human urine (1972), Biochim. Biophys. Acta, 279, 436-445.
[Dey 1972] Dey, P.M.; Pridham, J.B. Biochemistry of alpha-galactosidases (1972), Adv. Enzymol. Relat. Areas Mol. Biol., 36, 91-130.
[Beutler 1989] Beutler, H.O. Raffinose (1989), Methods Enzym. Anal. , 3rd Ed. (Bergmeyer, H. U. , ed. ), 6, 90-96.
[Harpaz 1974] Harpaz, N.; Flowers, H.M. alpha-Galactosidase (1974), Methods Enzymol., 34, 347-350.
[Courtois 1966] Courtois, J.E.; Petek, F. alpha-Galactosidase from coffee beans (1966), Methods Enzymol., 8, 565-571.
[Alani 1989] Alani, S.R.; Smith, D.M.; Markakis, P. alpha-Galactosidases of Vigna unguiculata (1989), Phytochemistry, 28, 2047-2051.
[Itoh 1986] Itoh, T.; Uda, Y.; Nakagawa, H. Purification and characterization of alpha-galactosidase from watermelon (1986), J. Biochem., 99, 243-250.
[Dey 1984] Dey, P.M. Characteristic features of an alpha-galactosidase from mung beans (1984), Eur. J. Biochem., 140, 385-390.
[Del Campillo 1982] Del Campillo, E.; Shannon, M. An alpha-galactosidase with hemagglutinin properties from soybean seeds (1982), Plant Physiol., 69, 628-631.
[Chinen 1981] Chinen, I.; Nakamura, T.; Fukuda, N. Purification and properties of alpha-galactosidase from immature stalks of Saccharum officinarum (sugar cane) (1981), J. Biochem., 90, 1453-1461.
[Dey 1981a] Dey, P.M. alpha-Galactosidase from sweet chestnut seeds (1981), Phytochemistry, 20, 1493-1496.
[Oishi 1975] Oishi, K.; Aida, K. Sugar specificity in the induction and on the activity of Streptomyces alpha-D-Galactosidas (1975), Agric. Biol. Chem., 39, 2129-2135.
[Davis 1996] Davis, M.O.; Hata, D.J.; Johnson, S.A.; Walker, J.C.; Smith, D.S. Cloning, expression and characterization of a blood group B active recombinant alpha-D-galactosidase from soybean (Glycine max) (1996), Biochem. Mol. Biol. Int., 39, 471-185.
[Fridjonsson 1999] Fridjonsson, O.; Watzlawick, H.; Gehweiler, A.; Mattes, R. Thermostable alpha-Galactosidas from Bacillus stearothermophilus NUB3621: cloning, sequencing and characterization (1999), FEMS Microbiol. Lett., 176, 147-153.
[Zeilinger 1993] Zeilinger, S.; Kristufek, D.; Arisan-Atac, I.; Hodits, R.; Kubicek, C.P. Conditions of formation, purification, and characterization of an alpha-galactosidase of Trichoderma reesei RUT C-30 (1993), Appl. Biochem. Biotechnol., 59, 1347-1353.
[Duffaud 1997] Duffaud, G.D.; McCutchen, C.M.; Leduc, P.; Parker, K.N.; Kelly, R.M. Purification and characterization of extremely thermostable beta-mannanase, beta-mannosidase, and alpha-galactosidase from the hyperthermophilic eubacterium Thermotoga neopolitana 5068 (1997), Appl. Biochem. Biotechnol., 63, 169-177.
[Zhu 1996] Zhu, A.; Leng.L.; Monahan, C.; Zhang, Z.; Hurst, R.; Lenny, L.; Goldstein, J. Characterization of a recombinant alpha-galactosidase for use in seroconversion from blood group B to 0 of human erythrocytes (1996), Arch. Biochem. Biophys., 327, 324-329.
[Haibach 1991] Haibach, F.; Hata, J.; Mitra, M.; Dhar, M.; Harmata, M.; Sun, P.; Smith, D. Purification and characterization of a coffea canephora alpha-D-galactosidas isozyme (1991), Biochem. Biophys. Res. Commun., 181, 1564-1571.
[Zapater 1990] Zapater, I.G.; Ullah, A.H.J.; Wodzinsky, R.J. Extracellular alpha-galactosidase (e.c. 3.2.1.22) from Aspergillus ficuum NRRL 3135 purification and characterization (1990), Prep. Biochem., 20, 263-296.
[Coppola 1994] Coppola, G.; Yan, Y.; Hantzopoulos, P.; Segura, E.; Stroh, J.G.; Calhoun, D.H. Characterization of glycosylated and catalytically active recombinant human alpha-galactosidase A using baculovirus vector (1994), Gene, 14, 197-203.
[Golubev 1993] Golubev, A.M.; Neustroev, K.N. Crystallization of alpha-galactosidase from Trichoderma reesei (1993), J. Mol. Biol., 231, 933-4.
[McCutchen 1996] McCutchen, C.M.; Duffaud, G.D.; Leduc, P.; Petersen, A.R.H.; Tayal, A.; Khan, S.A.; Kelly, R.M. Characterization of extremely thermostable enzymatic breakers (alpha-1,6-galactosidase and beta-1,4-mannanase) from the hyperthermophilic bacterium Thermotoga neapolitana 5068 for hydrolysis of guar gum (1996), Biotechnol. Bioeng., 52, 332-339.
[Ishiguro 2001] Ishiguro, M.; Kaneko, S.; Kuno, A.; Koyama, Y.; Yoshida, S.; Park, G.G.; Sakakibara, Y.; Kusakabe, I.; Kobayashi, H. Purification and characterization of the recombinant Thermus sp. strain T2 alpha-galactosidase expressed in Escherichia coli (2001), Appl. Environ. Microbiol., 67, 1601-1606.
[Silvestroni 2002] Silvestroni, A.; Connes, C.; Sesma, F.; Savoy de Giori, G.; Piard, J.C. Characterization of the melA locus for alpha-galactosidase in Lactobacillus plantarum (2002), Appl. Environ. Microbiol., 68, 5464-5471.
[Kase 2000] Kase, R.; Bierfreund, U.; Klein, A.; Kolter, T.; Utsumi, K.; Itoh, K.; Sandhoff, K.; Sakuraba, H. Characterization of two alpha-galactosidase mutants (Q279E and R301Q) found in an atypical variant of fabry disease (2000), Biochim. Biophys. Acta, 1501, 227-235.
[Puchart 2000] Puchart, V.; Vrsanska, M.; Bhat, M.K.; Biely, P. Purification and characterization of alpha-galactosidase from a thermophilic fungus Thermomyces lanuginosus (2000), Biochim. Biophys. Acta, 1524, 27-37.
[Sripuan 2003] Sripuan, T.; Aoki, K.; Yamamoto, K.; Tongkao, D.; Kumagai, H. Purification and characterization of thermostable alpha-galactosidase from Ganoderma lucidum (2003), Biosci. Biotechnol. Biochem., 67, 1485-1491.
[Xiao 2000] Xiao, M.; Tanaka, K.; Quian, X.M.; Yamamoto, K.; Kumagai, H. High-yield production and characterization of alpha-galactosidase from Bifidobacterium breve grown on raffinose (2000), Biotechnol. Lett., 22, 747-751.
[Kim 2003] Kim, W.D.; Kaneko, S.; Park, G.G.; Tanaka, H.; Kusakabe, I.; Kobayashi, H. Purification and characterization of alpha-galactosidase from sunflower seeds (2003), Biotechnol. Lett., 25, 353-358.
[Feurtado 2001] Feurtado, J.A.; Banik, M.; Bewley, J.D. the cloning and characterization of alpha-galactosidase present during and following germination of tomato (Lycopersicon esculentum Mill.) seed (2001), J. Exp. Bot., 52, 1239-1249.
[Bryant 2001] Bryant, R.J.; Rao, D.R. Purification and characterization of alpha-galactosidase from peanuts (2001), J. Food Biochem., 25, 139-156.
[Golubev 2004] Golubev, A.M.; Nagem, R.A.P.; Brandao Neto, J.R.; Neustroev, K.N.; Eneyskaya, E.V.; Kulminskaya, A.A.; Shabalin, K.A.; Savel‘ev, A.N.; Polikarpov, I. Crystal structure of alpha-galactosidase from Trichoderma reesei and its complex with galactose: implications for catalytic mechanism (2004), J. Mol. Biol., 339, 413-422.
[Miller 2001] Miller, E.S.; Parker, K.N.; Liebl, W.; Lam, D.; Callem, W.; Snead, M.A.; mathur, E.J.; Short, J.M.; Kelly, R.M. alpha-D-Galactosidases from Thermotoga species (2001), Methods Enzymol., 330, 246-260.
[Kim 2002] Kim, W.D.; Kobayashi, O.; Kaneko, S.; Sakakibara, Y.; Park, G.G.; Kusakabe, I.; Tanaka, H.; Kobayashi, H. alpha-Galactosidase from cultured rice (Oryza sativa L. var. Nipponbare) cells (2002), Phytochemistry, 61, 621-630.
[Chen 2000a] Chen, Y.; Jin, M.; Goodrich, L.; Smith, G.; Coppola, G.; Calhoun, D.H. Purification and characterization of human alpha-galactosidase A expressed in insect cells using a baculovirus vector (2000), Protein Expr. Purif., 20, 228-236.
[Chen 2000b] Chen, Y.; Jin, M.; Egborge, T.; Coppola, G.; Andre, J.; Calhoun, D.H. Expression and characterization of glycosylated and catalytically active recombinant human alpha-galactosidase A produced in Pichia pastoris (2000), Protein Expr. Purif., 20, 472-484.
[Foucault 2006] Foucault, M.; Watzlawick, H.; Mattes, R.; Haser, R.; Gouet, P. Crystallization and preliminary X-ray diffraction studies of two thermostable alpha-galactosidases from glycoside hydrolase family 36 (2006), Acta Crystallogr. Sect. F, 62, 100-103.
[Post 2005] Post, D.A.; Luebke, V.E. Purification, cloning, and properties of alpha-galactosidase from Saccharopolyspora erythraea and its use as a reporter system (2005), Appl. Microbiol. Biotechnol., 67, 91-96.
[Ishii 2004] Ishii, S.; Yoshioka, H.; Mannen, K.; Kulkarni, A.B.; Fan, J.Q. Transgenic mouse expressing human mutant alpha-galactosidase A in an endogenous enzyme deficient background: a biochemical animal model for studying active-site specific chaperone therapy for Fabry disease (2004), Biochim. Biophys. Acta, 1690, 250-257.
[Matsuzawa 2005] Matsuzawa, F.; Aikawa, S.; Doi, H.; Okumiya, T.; Sakuraba, H. Fabry disease: correlation between structural changes in alpha-galactosidase, and clinical and biochemical phenotypes (2005), Hum. Genet., 117, 317-328.
[Soh 2006] Soh, C.P.; Ali, Z.M.; Lazan, H. Characterisation of an alpha-galactosidase with potential relevance to ripening related texture changes (2006), Phytochemistry, 67, 242-254.
[Marraccini 2005] Marraccini, P.; Rogers, W.J.; Caillet, V.; Deshayes, A.; Granato, D.; Lausanne, F.; Lechat, S.; Pridmore, D.; Petiard, V. Biochemical and molecular caracterization of alpha-D-galactosidase from coffee beans (2005), Plant Physiol. Biochem., 43, 909-920.
[Comfort 2007] Comfort, D.A.; Bobrov, K.S.; Ivanen, D.R.; Shabalin, K.A.; Harris, J.M.; Kulminskaya, A.A.; Brumer, H.; Kelly, R.M. Biochemical analysis of Thermotoga maritima GH36 alpha-galactosidase (TmGalA) confirms the mechanistic commonality of clan GH-D glycoside hydrolases (2007), Biochemistry, 46, 3319-3330.
[Li 2007] Li, S.; Kim, W.D.; Kaneko, S.; Prema, P.A.; Nakajima, M.; Kobayashi, H. Expression of rice (Oryza sativa L. var. Nipponbare) alpha-galactosidase genes in Escherichia coli and characterization (2007), Biosci. Biotechnol. Biochem., 71, 520-526.
[Carrera-Silva 2006] Carrera-Silva, E.A.; Silvestroni, A.; LeBlanc, J.G.; Piard, J.C.; Savoy de Giori, G.; Sesma, F. A thermostable alpha-galactosidase from Lactobacillus fermentum CRL722: genetic characterization and main properties (2006), Curr. Microbiol., 53, 374-378.
[Cao 2007] Cao, Y.; Yang, P.; Shi, P.; Wang, Y.; Luo, H.; Meng, K.; Zhang, Z.; Wu, N.; Yao, B.; Fan, Y. Purification and characterization of a novel protease-resistant alpha-galactosidase from Rhizopus sp. F78 ACCC 30795 (2007), Enzyme Microb. Technol., 41, 835-841.
[Jacobson 2007] Jacobson, R.L.; Studentsky, L.; Schlein, Y. Glycolytic and chitinolytic activities of Phlebotomus papatasi (Diptera: Psychodidae) from diverse ecological habitats (2007), Folia Parasitol., 54, 301-309.
[Donkor 2007] Donkor, O.N.; Henriksson, A.; Vasiljevic, T.; Shah, N.P. ?-Galactosidase and proteolytic activities of selected probiotic and dairy cultures in fermented soymilk (2007), Food Chem., 104, 10-20.
[Falkoski 2006] Falkoski, D.L.; Guimaraes, V.M.; Callegari, C.M.; Reis, A.P.; de Barros, E.G.; de Rezende, S.T. Processing of soybean products by semipurified plant and microbial alpha-galactosidases (2006), J. Agric. Food Chem., 54, 10184-10190.
[Brouns 2006] Brouns, S.J.; Smits, N.; Wu, H.; Snijders, A.P; Wright, P.C.; de Vos, W.M.; van der Oost, J. Identification of a novel alpha-galactosidase from the hyperthermophilic archaeon Sulfolobus solfataricus. (2006), J. Bacteriol., 188, 2392-2399.
[Shankar 2009] Shankar, S.K.; Dhananjay, S.K.; Mulimani, V.H. Purification and characterization of thermostable alpha-galactosidase from Aspergillus terreus (GR) (2009), Appl. Biochem. Biotechnol., 152, 275-285.
[Goulas 2009] Goulas, T.; Goulas, A.; Tzortzis, G.; Gibson, G.R. A novel alpha-galactosidase from Bifidobacterium bifidum with transgalactosylating properties: gene molecular cloning and heterologous expression (2009), Appl. Microbiol. Biotechnol., 82, 471-477.
[Cao 2009a] Cao, Y.; Wang, Y.; Meng, K.; Bai, Y.; Shi, P.; Luo, H.; Yang, P.; Zhou, Z.; Zhang, Z.; Yao, B. A novel protease-resistant alpha-galactosidase with high hydrolytic activity from Gibberella sp. F75: gene cloning, expression, and enzymatic characterization (2009), Appl. Microbiol. Biotechnol., 83, 875-884.
[Cao 2008] Cao, Y.; Huang, H.; Meng, K.; Yang, P.; Shi, P.; Wang, Y.; Luo, H.; Zhang, Z.; Wu, N.; Yao, B. Cloning and functional expression of an alpha-galactosidase from Yersinia pestis biovar Microtus str. 91001 (2008), Biosci. Biotechnol. Biochem., 72, 2203-2205.
[Anggraeni 2008] Anggraeni, A.A.; Sakka, M.; Kimura, T.; Ratanakhaokchai, K.; Kitaoka, M.; Sakka, K. Characterization of Bacillus halodurans alpha-galactosidase Mel4A encoded by the mel4A gene (BH2228) (2008), Biosci. Biotechnol. Biochem., 72, 2459-2462.
[Olivova 2009] Olivova, P.; der Veen, K.V.; Cullen, E.; Rose, M.; Zhang, X.K.; Sims, K.B.; Keutzer, J.; Browning, M.F. Effect of sample collection on alpha-galactosidase A enzyme activity measurements in dried blood spots on filter paper (2009), Clin. Chim. Acta, 403, 159-162.
[Zhao 2008] Zhao, H.; Lu, L.; Xiao, M.; Wang, Q.; Lu, Y.; Liu, C.; Wang, P.; Kumagai, H.; Yamamoto, K. Cloning and characterization of a novel alpha-galactosidase from Bifidobacterium breve 203 capable of synthesizing Gal-alpha-1,4 linkage (2008), FEMS Microbiol. Lett., 285, 278-283.
[Yoon 2008] Yoon, M.Y.; Hwang, H.J. Reduction of soybean oligosaccharides and properties of alpha-D-galactosidase from Lactobacillus curvatus R08 and Leuconostoc mesenteroides [corrected] JK55 (2008), Food Microbiol., 25, 815-823.
[Lee 2007] Lee, O.O.; Tsoi, M.M.; Li, X.; Wong, P.K.; Qian, P.Y. Thalassococcus halodurans gen. nov., sp. nov., a novel halotolerant member of the Roseobacter clade isolated from the marine sponge Halichondria panicea at Friday Harbor, USA (2007), Int. J. Syst. Evol. Microbiol., 57, 1919-1924.
[West 2009] West, M.; Nicholls, K.; Mehta, A.; Clarke, J.T.; Steiner, R.; Beck, M.; Barshop, B.A.; Rhead, W.; Mensah, R.; Ries, M.; Schiffmann, R. Agalsidase alfa and kidney dysfunction in Fabry disease (2009), J. Am. Soc. Nephrol., 20, 1132-1139.
[Wu 2008] Wu, G.; Yan, B.; Wang, X.; Feng, X.; Zhang, A.; Xu, X.; Dong, H. Decreased activities of lysosomal acid alpha-D-galactosidase A in the leukocytes of sporadic Parkinsons disease (2008), J. Neurol. Sci., 271, 168-173.
[Sugawara 2009] Sugawara, K.; Tajima, Y.; Kawashima, I.; Tsukimura, T.; Saito, S.; Ohno, K.; Iwamoto, K.; Kobayashi, T.; Itoh, K.; Sakuraba, H. Molecular interaction of imino sugars with human alpha-galactosidase: Insight into the mechanism of complex formation and pharmacological chaperone action in Fabry disease (2009), Mol. Genet. Metab., 96, 233-238.
[Shin 2008] Shin, S.H.; Kluepfel-Stahl, S.; Cooney, A.M.; Kaneski, C.R.; Quirk, J.M.; Schiffmann, R.; Brady, R.O.; Murray, G.J. Prediction of response of mutated alpha-galactosidase A to a pharmacological chaperone (2008), Pharmacogenet. Genomics, 18, 773-780.
[Fernandez-Leiro 2010a] Fernandez-Leiro, R.; Pereira-Rodriguez, A.; Cerdan, M.E.; Becerra, M.; Sanz-Aparicio, J. Crystallization and preliminary X-ray diffraction data of alpha-galactosidase from Saccharomyces cerevisiae (2010), Acta Crystallogr. Sect. F, 66, 44-47.
[Fujimoto 2009] Fujimoto, Z.; Kaneko, S.; Kim, W.D.; Park, G.G.; Momma, M.; Kobayashi, H. The tetramer structure of the glycoside hydrolase family 27 alpha-galactosidase I from Umbelopsis vinacea (2009), Biosci. Biotechnol. Biochem., 73, 2360-2364.
[Guce 2010] Guce, A.I.; Clark, N.E.; Salgado, E.N.; Ivanen, D.R.; Kulminskaya, A.A.; Brumer, H.; Garman, S.C. Catalytic mechanism of human alpha-galactosidase (2010), J. Biol. Chem., 285, 3625-3632.
[Cao 2009b] Cao, Y.; Wang, Y.; Luo, H.; Shi, P.; Meng, K.; Zhou, Z.; Zhang, Z.; Yao, B. Molecular cloning and expression of a novel protease-resistant GH-36 alpha-galactosidase from Rhizopus sp. F78 ACCC 30795 (2009), J. Microbiol. Biotechnol., 19, 1295-1300.
[Okuyama 2009] Okuyama, M.; Kitamura, M.; Hondoh, H.; Kang, M.S.; Mori, H.; Kimura, A.; Tanaka, I.; Yao, M. Catalytic mechanism of retaining alpha-galactosidase belonging to glycoside hydrolase family 97 (2009), J. Mol. Biol., 392, 1232-1241.
[Balabanova 2010] Balabanova, L.A.; Bakunina, I.Y.; Nedashkovskaya, O.I.; Makarenkova, I.D.; Zaporozhets, T.S.; Besednova, N.N.; Zvyagintseva, T.N.; Rasskazov, V.A. Molecular characterization and therapeutic potential of a marine bacterium Pseudoalteromonas sp. KMM 701 alpha-galactosidase (2010), Mar. Biotechnol., 12, 111-120.
[Meng 2008] Meng, F.; Hu, L.; Wang, S.; Sui, X.; Wei, L.; Wei, Y.; Sun, J.; Zhang, Z. Effects of exogenous abscisic acid (ABA) on cucumber seedling leaf carbohydrate metabolism under low temperature (2008), Plant Growth Regul., 56, 233-244.
[Chakladar 2011] Chakladar, S.; Cheng, L.; Choi, M.; Liu, J.; Bennet, A.J. Mechanistic evaluation of MelA alpha-galactosidase from Citrobacter freundii: a family 4 glycosyl hydrolase in which oxidation is rate-limiting (2011), Biochemistry, 50, 4298-4308.
[Fernandez-Leiro 2010b] Fernandez-Leiro, R.; Pereira-Rodriguez, A.; Cerdan, M.E.; Becerra, M.; Sanz-Aparicio, J. Structural analysis of Saccharomyces cerevisiae alpha-galactosidase and its complexes with natural substrates reveals new insights into substrate specificity of GH27 glycosidases (2010), J. Biol. Chem., 285, 28020-28033.
[Patil 2010] Patil, A.G.; K, P.K.; Mulimani, V.H.; Veeranagouda, Y.; Lee, K. alpha-Galactosidase from Bacillus megaterium VHM1 and its application in removal of flatulence-causing factors from soymilk (2010), J. Microbiol. Biotechnol., 20, 1546-1554.
[Fredslund 2011] Fredslund, F.; Hachem, M.A.; Larsen, R.J.; S?rensen, P.G.; Coutinho, P.M.; Lo Leggio, L.; Svensson, B. Crystal structure of alpha-galactosidase from Lactobacillus acidophilus NCFM: insight into tetramer formation and substrate binding (2011), J. Mol. Biol., 412, 466-480.
[Young 2008] Young, D.D.; Nichols. J.; Kelly, R.M.; Deiters, A. Microwave activation of enzymatic catalysis (2008), J. Am. Chem. Soc., 130, 10048-10049.
[Bakunina 2014] Bakunina, I.Y.; Balabanova, L.A.; Golotin, V.A.; Slepchenko, L.V.; Isakov, V.V.; Rasskazov, V.A. Stereochemical course of hydrolytic reaction catalyzed by alpha-galactosidase from cold adaptable marine bacterium of genus Pseudoalteromonas (2014), Front. Chem., 2, 89.
[Zhou 2012] Zhou, J.; Dong, Y.; Li, J.; Zhang, R.; Tang, X.; Mu, Y.; Xu, B.; Wu, Q.; Huang, Z. Cloning, heterologous expression, and characterization of novel protease-resistant alpha-galactosidase from new Sphingomonas strain (2012), J. Microbiol. Biotechnol., 22, 1532-1539.
[Lukas 2013] Lukas, J.; Giese, A.K.; Markoff, A.; Grittner, U.; Kolodny, E.; Mascher, H.; Lackner, K.J.; Meyer, W.; Wree, P.; Saviouk, V.; Rolfs, A. Functional characterisation of alpha-galactosidase a mutations as a basis for a new classification system in Fabry disease (2013), PLoS Genet., 9, e1003632.
[Merceron 2012] Merceron, R.; Foucault, M.; Haser, R.; Mattes, R.; Watzlawick, H.; Gouet, P. The molecular mechanism of thermostable beta-galactosidases AgaA and AgaB explained by X-ray crystallography and mutational studies (2012), J. Biol. Chem., 287, 39642-39652.
[Saad 2012] Saad, R.R.; Fawzi, E.M. Purification and characterization of a thermostable alpha-galactosidase from Thielavia terrestris NRRL 8126 in solid state fermentation (2012), Acta Biol. Hung., 63, 138-150 .
[Brumer III 1999b] Brumer III, H.; Sims, P.; Sinnott, M. Lignocellulose degradation by Phanerochaete chrysosporium Purification and characterization of the main alpha-galactosidase (1999), Biochem. J., 339, 43-53 .
[Katrolia 2012] Katrolia, P.; Jia, H.; Yan, Q.; Song, S.; Jiang, Z.; Xu, H. Characterization of a protease-resistant alpha-galactosidase from the thermophilic fungus Rhizomucor miehei and its application in removal of raffinose family oligosaccharides (2012), Biores. Technol., 110, 578-586 .
[Bobrov 2013] Bobrov, K.; Borisova, A.; Eneyskaya, E.; Ivanen, D.; Shabalin, K.; Kulminskaya, A.; Rychkov, G. Improvement of the efficiency of transglycosylation catalyzed by alpha-galactosidase from Thermotoga maritima by protein engineering (2013), Biochemistry, 78, 1112-1123 .
[Cobucci-Ponzano 2011] Cobucci-Ponzano, B.; Zorzetti, C.; Strazzulli, A.; Carillo, S.; Bedini, E.; Corsaro, M.; Comfort, D.; Kelly, R.; Rossi, M.; Moracci, M. A novel alpha-D-galactosynthase from Thermotoga maritima converts beta-D-galactopyranosyl azide to alpha-galacto-oligosaccharides (2011), Glycobiology, 21, 448-456 .
[E 2015] E, S.; Potumarthi, R.; A, N.; Mangamoori, L. Purification and characterisation of intracellular alpha-galactosidases from Acinetobacter sp. (2015), 3 Biotech, 5, 925-932 .
[Solaiman 2018] Solaiman, D.; Ashby, R.; Aneja, K.; Crocker, N.; Liu, Y. Galacto-oligosaccharide hydrolysis by genetically-engineered alpha-galactosidase-producing Pseudomonas chlororaphis strains (2018), Biocatal. Agricult. Biotechnol., 13, 213-218 .
[Yakimova 2017] Yakimova, B.; Tchorbanov, B.; Stoineva, I. Alpha-galactosidase and invertase from Penicillium chrysogenum sp.23 Purification, characteristics and hydrolysis of raffinose (2017), Bulg. Chem. Commun., 49, 101-106 .
[Daitx 2015] Daitx, V.V.; Mezzalira, J.; Moraes, V.d.a. .C.; Breier, A.C.; Ce, J.; Coelho, J.C. Comparing the alpha-galactosidase A biochemical properties from healthy individuals and Fabry disease patients (2015), Clin. Chim. Acta, 445, 60-64 .
[Alvarez-Cao 2019] Alvarez-Cao, M.E.; Cerdan, M.E.; Gonzalez-Siso, M.I.; Becerra, M. Bioconversion of beet molasses to alpha-galactosidase and ethanol (2019), Front. Microbiol., 10, 405 .
[Citro 2016] Citro, V.; Pena-Garcia, J.; den-Haan, H.; Perez-Sanchez, H.; Del Prete, R.; Liguori, L.; Cimmaruta, C.; Lukas, J.; Cubellis, M.V.; Andreotti, G. Identification of an allosteric binding site on human lysosomal alpha-galactosidase opens the way to new pharmacological chaperones for Fabry disease (2016), PLoS ONE, 11, e0165463 .
[Riera 2015] Riera, C.; Lois, S.; Dominguez, C.; Fernandez-Cadenas, I.; Montaner, J.; Rodriguez-Sureda, V.; de la Cruz, X. Molecular damage in Fabry disease Characterization and prediction of alpha-galactosidase A pathological mutations (2015), Proteins Struct. Funct. Bioinform., 83, 91-104 .